5-methylaminomethyl-2-(Se-phospho)selenouridine(34) in tRNA (cpd42890) in ModelSEED biochemistry

Formed in:
- H+ + Selenophosphate + 5-methylaminomethyl-S-(2E)-geranyl-thiouridine(34) in tRNA <=> (2E)-thiogeraniol + 5-methylaminomethyl-2-(Se-phospho)selenouridine(34) in tRNA (rxn54813)
Consumed in:
- H2O + 5-methylaminomethyl-2-(Se-phospho)selenouridine(34) in tRNA <=> Phosphate + 5-methylaminomethyl-2-selenouridine(34) in tRNA (rxn54814)